# Peroxidase
KEGG compound C05785

Reactions:
- Heme <=> Peroxidase (R00314)

Pathways:
- Porphyrin metabolism (map00860)

Classification:
- Risk category of Japanese OTC drugs > Second-class OTC drugs > Not used for human > Vitro diagnostics listed below > ------  Glucose kit (OTC)

Cross-references:
- CAS: 9003-99-0
- PubChem: 8080
- ChEBI: 8027
- J-GLOBAL: J209.236K
